# 8-oxo-dGTP diphosphatase / 2-hydroxy-dATP diphosphatase
KEGG ortholog K17816
Symbol: NUDT1, MTH1
EC: 3.6.1.55, 3.6.1.56

[Functional classification]
KEGG Orthology (KO) > Brite Hierarchies > Protein families: genetic information processing > DNA repair and recombination proteins
Enzymes > 3. Hydrolases > 3.6  Acting on acid anhydrides > 3.6.1  In phosphorus-containing anhydrides > 3.6.1.55  8-oxo-dGTP diphosphatase
Enzymes > 3. Hydrolases > 3.6  Acting on acid anhydrides > 3.6.1  In phosphorus-containing anhydrides > 3.6.1.56  2-hydroxy-dATP diphosphatase
DNA repair and recombination proteins > Eukaryotic type > Other factors with a suspected DNA repair function > Modulation of nucleotide pools

[Genes in model organisms]
Homo sapiens (human): NUDT1
Mus musculus (house mouse): Nudt1
Rattus norvegicus (rat): Nudt1
Danio rerio (zebrafish): nudt1

[References]
Takagi Y et al. Human MTH3 (NUDT18) protein hydrolyzes oxidized forms of guanosine and deoxyguanosine diphosphates: comparison with MTH1 and MTH2. J Biol Chem 287:21541-9 (2012) PMID:22556419
